MNXR155737: PG160 desaturase pg C160 pg C161d9

Reaction: H(+) (MNXM1) + dipalmitoyl phosphatidylglycerol (MNXM734041) + 2 O2 (MNXM735438) + 2 NADPH (MNXM738702) = 2 NADP(+) (MNXM5) + Phosphatidylglycerol (dihexadec-9-enoyl, n-C16:1) (MNXM739991) + 4 H2O (WATER)
Mass and charge balanced.
Compounds:
- H(+) (MNXM1; mnx:PROTON), H, charge 1, SMILES [H+]
- dipalmitoyl phosphatidylglycerol (MNXM734041; chebi:60724), C38H75O10P, charge 0, SMILES CCCCCCCCCCCCCCCC(=O)OCC(COP(=O)(O)OCC(O)CO)OC(=O)CCCCCCCCCCCCCCC
- O2 (MNXM735438; chebi:15379), O2, charge 0, SMILES O=O
- NADPH (MNXM738702; chebi:57783), C21H26N7O17P3, charge -4, SMILES NC(=O)C1=CN([C@@H]2O[C@H](COP(=O)([O-])OP(=O)([O-])OC[C@H]3O[C@@H](N4C=NC5=C4N=CN=C5N)[C@H](OP(=O)([O-])[O-])[C@@H]3O)[C@@H](O)[C@H]2O)C=CC1
- NADP(+) (MNXM5; chebi:58349), C21H25N7O17P3, charge -3, SMILES NC(=O)C1=CC=C[N+]([C@@H]2O[C@H](COP(=O)([O-])OP(=O)([O-])OC[C@H]3O[C@@H](N4C=NC5=C4N=CN=C5N)[C@H](OP(=O)([O-])[O-])[C@@H]3O)[C@@H](O)[C@H]2O)=C1
- Phosphatidylglycerol (dihexadec-9-enoyl, n-C16:1) (MNXM739991; biggM:pg161), C38H70O10P, charge -1, SMILES CCCCCCC=CCCCCCCCC(=O)OCC(COP(=O)([O-])OCC(O)CO)OC(=O)CCCCCCCC=CCCCCCC
- H2O (WATER; mnx:WATER), H2O, charge 0, SMILES [H]O[H]

The same reaction in each source database:
- BiGG DESATPG160 (PG160 desaturase pg C160 pg C161d9): 4 H2O H2O + 2 Nicotinamide adenine dinucleotide phosphate + Phosphatidylglycerol (dihexadec-9-enoyl, n-C16:1) = 2 H+ + 2 Nicotinamide adenine dinucleotide phosphate - reduced + 2 O2 O2 + Phosphatidylglycerol (dihexadecanoyl, n-C16:0)
